Reaction: Type IIIAb (MNXM13383) [side 1] = Type IIIAb (MNXM13383) [side 2]
Mass and charge balanced. Transport between compartments.

The same reaction in each source database:
- BiGG: Type IIIAb [cytosol] = Type IIIAb [extracellular]
- BiGG: Type IIIAb [cytosol] = Type IIIAb [Golgi]
- BiGG: Type IIIAb [model boundary] = Type IIIAb [extracellular]

Names: Blood group intracellular transport; Type IIIAb exchange

Source identifiers: BiGG ACGALFUCGALACGALFUCGALACGLCGAL14ACGLCGALGLUSIDEte_cho, BiGG ACGALFUCGALACGALFUCGALACGLCGAL14ACGLCGALGLUSIDEtg_cho, BiGG EX_acgalfucgalacgalfucgalacglcgal14acglcgalgluside_cho_e
MetaNetX MNXR95240
